Organism: Homo sapiens
EC: 1.1.1.42

## Function
Plays a role in intermediary metabolism and energy production. It may tightly associate or interact with the pyruvate dehydrogenase complex.

## Reactions catalysed
Isocitric acid + NADP => Oxoglutaric acid + NADPH
Carbon dioxide + Oxoglutaric acid => Citric acid

Enzyme or complex: isocitrate dehydrogenase [NADPH] mitochondrial (Isocitrate dehydrogenase [NADP], mitochondrial, IDH2, UniProt P48735)